ATP8B3, probable phospholipid-transporting ATPase IK-like (Macaca mulatta)

Lipid-related gene in the LIPID MAPS Proteome Database (LMP013853). Gene ID 721348.

Alternate names: probable phospholipid-transporting ATPase IK-like;
Map Location: chromosome:19